SBML model, repository marinaEM/Hipathia_IFN1_Renin-Angiotensin_analysis: 933

Organism: Homo sapiens


Species
- TIM9-TIM10_space_complex_complex: symbol csa95; levels 0-1; GO:0042719; hgnc 11814; UniProt P62072 TIMM10; GeneID 26519; Ensembl ENSG00000134809; hgnc TIMM10; refseq NM_012456; refseq NM_001304485
- complex_space_2_complex_mitochondrial_space_matrix: symbol csa24; levels 0-1; GO:0045273; GeneID 6392; UniProt O14521 SDHD; hgnc SDHD; refseq NM_003002; Ensembl ENSG00000204370; hgnc 10683; GeneID 6391
- Mt-tRNA_space_synthetase_complex: symbol csa53; levels 0-1; fixed; hgnc 25538; hgnc DARS2; GeneID 55157; refseq NM_018122; Ensembl ENSG00000117593; EC 6.1.1.12; UniProt Q6PI48 DARS2; UniProt Q5JTZ9 AARS2
- Nsp8-affected_space_Mt_space_ribosomal_space_proteins_complex: symbol csa90; levels 0-1; hgnc 14512; refseq NM_015084; hgnc MRPS27; Ensembl ENSG00000113048; UniProt Q92552 MRPS27; GeneID 23107; UniProt P82663 MRPS25; Ensembl ENSG00000131368
- Mt_space_replication_complex: symbol csa57; levels 0-1; fixed; GO:0006264; UniProt P54098 POLG; Ensembl ENSG00000140521; GeneID 5428; refseq NM_002693; hgnc POLG; EC 2.7.7.7; hgnc 9179
- TIM23_space_complex_complex: symbol csa94; levels 0-1; fixed; GO:0005744; hgnc 17310; hgnc TIMM17B; Ensembl ENSG00000126768; GeneID 10245; UniProt O60830 TIMM17B; refseq NM_005834; hgnc 17312
- Mt_space_ribosomal_space_proteins_complex: symbol csa51; levels 0-1; fixed; hgnc MRPS22; Ensembl ENSG00000175110; GeneID 56945; hgnc 14508; UniProt P82650 MRPS22; refseq NM_020191; Ensembl ENSG00000182180; hgnc 14048
- TIM22_space_complex_complex: symbol csa93; levels 0-1; GO:0042721; GeneID 6391; refseq NM_003001; hgnc SDHC; hgnc 10682; Ensembl ENSG00000143252; UniProt Q99643 SDHC; Ensembl ENSG00000142444
- Complex_space_1_complex: symbol csa20; levels 0-1; GO:0045271; GeneID 4539; UniProt P03901 MT-ND4L; Ensembl ENSG00000212907; hgnc MT-ND4L; hgnc 7460; refseq YP_003024034; EC 7.1.1.2
- mtDNA_space_encoded_space_OXPHOS_space_units_complex_mitochondrial_space_matrix: symbol csa98; levels 0-1; fixed
- PRDX_complex: symbol csa97; levels 0-1; fixed; GeneID 7001; refseq NM_005809; UniProt P32119 PRDX2; EC 1.11.1.24; Ensembl ENSG00000167815; hgnc 9353; hgnc PRDX2; UniProt P30044 PRDX5
- mtDNA_space_encoded_space_OXPHOS_space_units_complex_mitochondrial_space_matrix: symbol csa60; levels 0-1
- TOM_space_complex_complex: symbol csa92; levels 0-1; fixed; GO:0005742; refseq NM_001304485; GeneID 26520; hgnc TIMM9; Ensembl ENSG00000100575; hgnc 11819; UniProt Q9Y5J7 TIMM9; UniProt TOMM37
- MT_space_transcription_complex: symbol csa56; levels 0-1; fixed; hgnc TFB2M; GeneID 64216; UniProt Q9H5Q4 TFB2M; hgnc 18559; refseq NM_022366; EC 2.1.1.-; Ensembl ENSG00000162851; hgnc TFB1M
- OXPHOS_space_factors_complex: symbol csa44; levels 0-1
- Mt-DNA_space_repair_complex: symbol csa54; levels 0-1; fixed; hgnc ERCC8; GeneID 1161; UniProt Q13216 ERCC8; hgnc 3439; refseq NM_000082; Ensembl ENSG00000049167; Ensembl ENSG00000225830; refseq NM_000124
- mtDNA_space_encoded_space_OXPHOS_space_units_complex_mitochondrial_space_matrix: symbol csa103; levels 0-1; fixed
- complex_space_3_complex: symbol csa34; levels 0-1; GO:0045275; hgnc UQCR11; hgnc 30862; Ensembl ENSG00000127540; refseq NM_006830; GeneID 10975; UniProt O14957 UQCR11; hgnc BCS1L
- Mt_space_translation_complex: symbol csa58; levels 0-1; fixed; GeneID 7284; Ensembl ENSG00000178952; refseq NM_003321; hgnc 12420; UniProt P49411 TUFM; hgnc TUFM; UniProt Q96RP9 GFM1; GeneID 85476
- complex_space_2_complex_mitochondrial_space_matrix: symbol csa84; levels 0-1; GO:0045273; GeneID 6392; UniProt O14521 SDHD; hgnc SDHD; refseq NM_003002; Ensembl ENSG00000204370; hgnc 10683; GeneID 6391
- paraquat_space_dication_complex: symbol csa50; levels 0-1; CHEBI:34905; CHEBI:29235
- complex_space_4_complex: symbol csa35; levels 0-1; GO:0045277; hgnc 24381; Ensembl ENSG00000170516; refseq NM_130902; hgnc COX7B2; GeneID 170712; UniProt Q8TF08 COX7B2; UniProt P10176 COX8A
- Mt-dNTP_space_pool_complex: symbol csa52; levels 0-1; fixed; hgnc DGUOK; GeneID 1716; EC 2.7.1.76; EC 2.7.1.113; refseq NM_001318859; UniProt Q16854 DGUOK; hgnc 2858; Ensembl ENSG00000114956
- MT_space_tRNAs_complex: symbol csa55; levels 0-1; GeneID 4558; hgnc 7481; hgnc MT-TF; Ensembl ENSG00000210049; hgnc MT-TL1; hgnc 7490; Ensembl ENSG00000209082; GeneID 4567
- ATP_space_Synthase_complex: symbol csa47; levels 0-1; GO:0005753; hgnc MT-ATP6; hgnc 7414; GeneID 4508; Ensembl ENSG00000198899; refseq YP_003024031; UniProt P00846 MT-ATP6; hgnc ATP5IF1
- H__2__O_simple_molecule: symbol sa356; levels 0-1; CHEBI:15377
- H+_ion_mitochondrion: symbol sa20; levels 0-1; CHEBI:29235
- Fe3+_ion: symbol sa376; levels 0-1; CHEBI:29034
- GPX4: symbol sa379; levels 0-1; fixed; Ensembl ENSG00000167468; GeneID 2879; hgnc 4556; hgnc GPX4; refseq NM_002085; UniProt P36969 GPX4; EC 1.11.1.12
- NAD+_simple_molecule: symbol sa3; levels 0-1; CHEBI:15846
- TXNRD2: symbol sa393; levels 0-1; fixed; EC 1.8.1.9; Ensembl ENSG00000184470; hgnc TXNRD2; refseq NM_006440; hgnc 18155; GeneID 10587; UniProt Q9NNW7 TXNRD2
- QH__2___simple_molecule: symbol sa255; levels 0-1; CHEBI:17976
- Nsp8: symbol sa494; levels 0-1; fixed
- Cyt_space_C_mitochondrial_space_matrix: symbol sa253; levels 0-1; UniProt P99999 CYCS; GeneID 54205; hgnc CYCS
- Nsp4: symbol sa695; levels 0-1; fixed
- hydroxide_simple_molecule: symbol sa364; levels 0-1; CHEBI:16234
- H+_ion_mitochondrial_space_matrix: symbol sa370; levels 0-1; CHEBI:29235
- Fe2+_ion: symbol sa375; levels 0-1; CHEBI:29033
- SOD1: symbol sa372; levels 0-1; fixed; refseq NM_000454; UniProt P00441 SOD1; Ensembl ENSG00000142168; hgnc 11179; hgnc SOD1; GeneID 6647; EC 1.15.1.1
- O^_2-_endsuper__simple_molecule: symbol sa23; levels 0-1; CHEBI:29356
- ROS_simple_molecule: symbol sa362; levels 0-1; CHEBI:26523
- superoxide_simple_molecule: symbol sa360; levels 0-1; CHEBI:18421; CHEBI:1842
- paraquat_simple_molecule: symbol sa397; levels 0-1; CHEBI:34905
- Orf9c: symbol sa498; levels 0-1; fixed
- SOD2: symbol sa358; levels 0-1; Ensembl ENSG00000112096; hgnc 11180; GeneID 6648; UniProt P04179 SOD2; refseq NM_000636; hgnc SOD2; EC 1.15.1.1
- SIRT3: symbol sa359; levels 0-1; fixed; GeneID 23410; UniProt Q9NTG7 SIRT3; hgnc SIRT3; hgnc 14931; refseq NM_001017524; EC 2.3.1.286; Ensembl ENSG00000142082
- Orf9b: symbol sa691; levels 0-1; fixed
- mt_space_DNA_gene: symbol sa652; levels 0-1; GO:0000262
- O__2___simple_molecule: symbol sa24; levels 0-1; CHEBI:15379
- ATP5MG: symbol sa710; levels 0-1; fixed; hgnc 14247; refseq NM_006476; hgnc ATP5MG; Ensembl ENSG00000167283; GeneID 10632; UniProt O75964 ATP5MG
- Q_simple_molecule: symbol sa219; levels 0-1; CHEBI:16389
- Nsp6: symbol sa713; levels 0-1; fixed
- Nsp7: symbol sa499; levels 0-1; fixed
- precursor_space_protein_space_N-terminus_space_binding: symbol sa690; levels 0-1; GO:0047485
- ECSIT: symbol sa667; levels 0-1; UniProt Q9BQ95 ECSIT; Ensembl ENSG00000130159; hgnc 29548; hgnc ECSIT; refseq NM_016581; GeneID 51295
- HO_simple_molecule: symbol sa363; levels 0-1; CHEBI:49648
- Pi_simple_molecule: symbol sa32; levels 0-1; fixed; CHEBI:18367
- NDUFAF7: symbol sa669; levels 0-1; Ensembl ENSG00000003509; hgnc NDUFAF7; EC 2.1.1.320; hgnc 28816; GeneID 55471; UniProt Q7L592 NDUFAF7; refseq NM_144736
- CAT: symbol sa385; levels 0-1; fixed; refseq NM_001752; GeneID 847; EC 1.11.1.6; Ensembl ENSG00000121691; hgnc CAT; hgnc 1516; UniProt P04040 CAT
- glutathione_space_disulfide_simple_molecule: symbol sa380; levels 0-1; CHEBI:58297
- NADP(+)_simple_molecule: symbol sa383; levels 0-1; CHEBI:18009
- mt_space_DNA_space_replication_phenotype: symbol sa463; levels 0-1
- ADP_simple_molecule: symbol sa30; levels 0-1; fixed; CHEBI:16761
- H__2__O__2___simple_molecule: symbol sa355; levels 0-1; CHEBI:16240
- mt_space_DNA_space_damage_phenotype: symbol sa461; levels 0-1; fixed
- TIMM29: symbol sa700; levels 0-1; fixed; Ensembl ENSG00000142444; hgnc 25152; hgnc TIMM29; refseq NM_138358; UniProt Q9BSF4 TIMM29; GeneID 90580
- damaged_space_mt_space_DNA_gene: symbol sa653; levels 0-1
- ACAD9: symbol sa668; levels 0-1; GeneID 28976; refseq NM_014049; EC 1.3.8.-; Ensembl ENSG00000177646; hgnc 21497; hgnc ACAD9; UniProt Q9H845 ACAD9
- GSR: symbol sa384; levels 0-1; fixed; Ensembl ENSG00000104687; EC 1.8.1.7; hgnc 4623; GeneID 2936; refseq NM_000637; hgnc GSR; UniProt P00390 GSR
- mt_space_mRNA_rna: symbol sa459; levels 0-1; CHEBI:33699
- GPX1: symbol sa378; levels 0-1; fixed; GeneID 2876; hgnc 4553; Ensembl ENSG00000233276; UniProt P07203 GPX1; hgnc GPX1; refseq NM_000581; EC 1.11.1.9
- NDUFB9: symbol sa661; levels 0-1; GeneID 4715; refseq NM_005005; Ensembl ENSG00000147684; hgnc 7704; hgnc NDUFB9; UniProt Q9Y6M9 NDUFB9
- NADPH_simple_molecule: symbol sa382; levels 0-1; fixed; CHEBI:16474
- TRMT1: symbol sa692; levels 0-1; fixed; refseq NM_017722; hgnc TRMT1; GeneID 55621; Ensembl ENSG00000104907; UniProt Q9NXH9 TRMT1; EC 2.1.1.216; hgnc 25980
- glutathione_simple_molecule: symbol sa381; levels 0-1; CHEBI:16856
- NDUFA1: symbol sa665; levels 0-1; refseq NM_004541; Ensembl ENSG00000125356; UniProt O15239 NDUFA1; hgnc NDUFA1; GeneID 4694; hgnc 7683
- NADH_simple_molecule: symbol sa2; levels 0-1; fixed; CHEBI:16908
- TXN2: symbol sa391; levels 0-1; refseq NM_012473; hgnc 17772; UniProt Q99757 TXN2; GeneID 25828; hgnc TXN2; Ensembl ENSG00000100348
- TFAM: symbol sa460; levels 0-1; fixed; refseq NM_003201; hgnc 11741; hgnc TFAM; UniProt Q00059 TFAM; Ensembl ENSG00000108064; GeneID 7019
- ATP_simple_molecule: symbol sa33; levels 0-1; CHEBI:15422
- Cyt_space_C_mitochondrial_space_matrix: symbol sa13; levels 0-1; fixed; UniProt P99999 CYCS; GeneID 54205; hgnc CYCS
- Nsp5: symbol sa693; levels 0-1; fixed
- TCA_phenotype: symbol sa500; levels 0-1; fixed

Logical rules
- TIM9-TIM10_space_complex_complex: level 1 if sa695 = 0; otherwise 0
   inputs: Nsp4 (inhibits)
- complex_space_2_complex_mitochondrial_space_matrix (csa24): level 1 if csa84 = 1 and sa219 = 1 and csa20 = 1 or csa44 = 1 or sa359 = 1; otherwise 0
   inputs: complex_space_2_complex_mitochondrial_space_matrix (csa84) (activates), Q_simple_molecule (activates), Complex_space_1_complex (activates), OXPHOS_space_factors_complex (activates), SIRT3 (activates)
   PMID 25991374
- Nsp8-affected_space_Mt_space_ribosomal_space_proteins_complex: level 1 if sa494 = 0; otherwise 0
   inputs: Nsp8 (inhibits)
- TIM22_space_complex_complex: level 1 if sa700 = 1 and sa695 = 0; otherwise 0
   inputs: TIMM29 (activates), Nsp4 (inhibits)
- Complex_space_1_complex: level 1 if sa2 = 1 and csa20 = 1 or sa665 = 1 and sa661 = 1 and csa98 = 1 and csa44 = 1; otherwise 0
   inputs: NADH_simple_molecule (activates), Complex_space_1_complex (activates), NDUFA1 (activates), NDUFB9 (activates), mtDNA_space_encoded_space_OXPHOS_space_units_complex_mitochondrial_space_matrix (csa98) (activates), OXPHOS_space_factors_complex (activates)
   PMID 19355884, PMID 23149385, PMID 30030361
- mtDNA_space_encoded_space_OXPHOS_space_units_complex_mitochondrial_space_matrix (csa60): level 1 if (csa58 = 1 or csa51 = 1 or csa90 = 1) and sa459 = 1; otherwise 0
   inputs: mt_space_mRNA_rna (activates), Mt_space_translation_complex (activates), Mt_space_ribosomal_space_proteins_complex (activates), Nsp8-affected_space_Mt_space_ribosomal_space_proteins_complex (activates)
   PMID 23149385
- OXPHOS_space_factors_complex: level 1 if sa668 = 1 and sa667 = 1 and sa669 = 1; otherwise 0
   inputs: ACAD9 (activates), ECSIT (activates), NDUFAF7 (activates)
   PMID 23149385, PMID 30030361
- complex_space_3_complex: level 1 if csa103 = 1 and csa44 = 1 or csa20 = 1 and sa219 = 1; otherwise 0
   inputs: mtDNA_space_encoded_space_OXPHOS_space_units_complex_mitochondrial_space_matrix (csa103) (activates), OXPHOS_space_factors_complex (activates), Complex_space_1_complex (activates), Q_simple_molecule (activates)
   PMID 23149385, PMID 30030361
- complex_space_2_complex_mitochondrial_space_matrix (csa84): level 1 if csa24 = 1 and sa500 = 1; otherwise 0
   inputs: complex_space_2_complex_mitochondrial_space_matrix (csa24) (activates), TCA_phenotype (activates)
   PMID 31082116
- paraquat_space_dication_complex: level 1 if sa397 = 1 and sa24 = 1; otherwise 0
   inputs: paraquat_simple_molecule (activates), O__2___simple_molecule (activates)
   PMID 26336579
- complex_space_4_complex: level 1 if csa34 = 1 and sa253 = 1 or csa103 = 1 and csa44 = 1; otherwise 0
   inputs: complex_space_3_complex (activates), Cyt_space_C_mitochondrial_space_matrix (sa253) (activates), mtDNA_space_encoded_space_OXPHOS_space_units_complex_mitochondrial_space_matrix (csa103) (activates), OXPHOS_space_factors_complex (activates)
   PMID 23149385, PMID 30030361
- MT_space_tRNAs_complex: level 1 if (csa53 = 1 or sa692 = 1) and sa652 = 1; otherwise 0
   inputs: mt_space_DNA_gene (activates), Mt-tRNA_space_synthetase_complex (activates), TRMT1 (activates)
   PMID 23149385
- ATP_space_Synthase_complex: level 1 if sa20 = 1 or sa710 = 1 and sa713 = 0 or sa20 = 1 or sa20 = 1; otherwise 0
   inputs: H+_ion_mitochondrion (activates), ATP5MG (activates), Nsp6 (inhibits)
   PMID 31115493
- H__2__O_simple_molecule: level 1 if sa355 = 1 and sa391 = 1 and csa97 = 1 or sa355 = 1 and sa385 = 1 or (sa379 = 1 or sa378 = 1) and sa355 = 1 and sa381 = 1 or sa355 = 1 and sa364 = 1; otherwise 0
   inputs: H__2__O__2___simple_molecule (activates), TXN2 (activates), PRDX_complex (activates), CAT (activates), glutathione_simple_molecule (activates), GPX4 (activates), GPX1 (activates), hydroxide_simple_molecule (activates)
   PMID 26071769, PMID 29464561, PMID 26071769, PMID 26071769
- H+_ion_mitochondrion: level 1 if sa24 = 1 and sa13 = 1 and sa255 = 1 and sa370 = 1 and csa34 = 1 or csa34 = 1 or sa370 = 1 and csa20 = 1; otherwise 0
   inputs: O__2___simple_molecule (activates), Cyt_space_C_mitochondrial_space_matrix (sa13) (activates), QH__2___simple_molecule (activates), H+_ion_mitochondrial_space_matrix (activates), complex_space_3_complex (activates), Complex_space_1_complex (activates)
   PMID 25991374, PMID 31115493, PMID 29464561
- Fe3+_ion: level 1 if sa355 = 1 and sa375 = 1 or sa364 = 1 and sa375 = 1; otherwise 0
   inputs: H__2__O__2___simple_molecule (activates), Fe2+_ion (activates), hydroxide_simple_molecule (activates)
   PMID 26071769, PMID 26071769
- NAD+_simple_molecule: level 1 if sa2 = 1 and csa20 = 1; otherwise 0
   inputs: NADH_simple_molecule (activates), Complex_space_1_complex (activates)
   PMID 19355884
- QH__2___simple_molecule: level 1 if csa84 = 1 and sa219 = 1 and csa20 = 1; otherwise 0
   inputs: complex_space_2_complex_mitochondrial_space_matrix (csa84) (activates), Q_simple_molecule (activates), Complex_space_1_complex (activates)
   PMID 25991374
- Cyt_space_C_mitochondrial_space_matrix (sa253): level 1 if sa24 = 1 and sa13 = 1 and sa255 = 1 and sa370 = 1 and csa34 = 1; otherwise 0
   inputs: O__2___simple_molecule (activates), Cyt_space_C_mitochondrial_space_matrix (sa13) (activates), QH__2___simple_molecule (activates), H+_ion_mitochondrial_space_matrix (activates), complex_space_3_complex (activates)
   PMID 25991374
- hydroxide_simple_molecule: level 1 if sa355 = 1 and sa375 = 1; otherwise 0
   inputs: H__2__O__2___simple_molecule (activates), Fe2+_ion (activates)
   PMID 26071769
- H+_ion_mitochondrial_space_matrix: level 1 if sa355 = 1 and sa364 = 1 or csa47 = 1 or sa2 = 1 and csa20 = 1 or sa376 = 1 and sa360 = 1; otherwise 0
   inputs: H__2__O__2___simple_molecule (activates), hydroxide_simple_molecule (activates), ATP_space_Synthase_complex (activates), NADH_simple_molecule (activates), Complex_space_1_complex (activates), Fe3+_ion (activates), superoxide_simple_molecule (activates)
   PMID 26071769, PMID 19355884, PMID 26071769
- Fe2+_ion: level 1 if sa376 = 1 and sa360 = 1; otherwise 0
   inputs: Fe3+_ion (activates), superoxide_simple_molecule (activates)
   PMID 26071769
- O^_2-_endsuper__simple_molecule: level 1 if sa24 = 1 and sa13 = 1 and sa255 = 1 and sa370 = 1 and csa34 = 1; otherwise 0
   inputs: O__2___simple_molecule (activates), Cyt_space_C_mitochondrial_space_matrix (sa13) (activates), QH__2___simple_molecule (activates), H+_ion_mitochondrial_space_matrix (activates), complex_space_3_complex (activates)
   PMID 25991374
- ROS_simple_molecule: level 1 if sa364 = 1 or sa360 = 1 or sa360 = 1 or sa355 = 1; otherwise 0
   inputs: hydroxide_simple_molecule (activates), superoxide_simple_molecule (activates), H__2__O__2___simple_molecule (activates)
   PMID 26071769, PMID 26071769, PMID 26071769, PMID 26071769
- superoxide_simple_molecule: level 1 if sa397 = 1 and sa24 = 1 or sa24 = 1 or sa24 = 1 or sa355 = 1 and sa364 = 1; otherwise 0
   inputs: paraquat_simple_molecule (activates), O__2___simple_molecule (activates), H__2__O__2___simple_molecule (activates), hydroxide_simple_molecule (activates)
   PMID 26336579, PMID 26071769, PMID 26071769, PMID 26071769
- paraquat_simple_molecule: level 1 if (sa360 = 1 or csa20 = 1) and csa50 = 1; otherwise 0
   inputs: paraquat_space_dication_complex (activates), superoxide_simple_molecule (activates), Complex_space_1_complex (activates)
   PMID 18039652, PMID 26336579
- SOD2: level 1 if sa359 = 1; otherwise 0
   inputs: SIRT3 (activates)
   PMID 26071769
- mt_space_DNA_gene: level 1 if sa463 = 1 and sa461 = 0 or (sa460 = 1 or csa54 = 1 or csa52 = 1) and sa653 = 1; otherwise 0
   inputs: mt_space_DNA_space_damage_phenotype (inhibits), mt_space_DNA_space_replication_phenotype (activates), damaged_space_mt_space_DNA_gene (activates), TFAM (activates), Mt-DNA_space_repair_complex (activates), Mt-dNTP_space_pool_complex (activates)
   PMID 23149385, PMID 23149385
- O__2___simple_molecule: level 1 if sa376 = 1 and sa360 = 1; otherwise 0
   inputs: Fe3+_ion (activates), superoxide_simple_molecule (activates)
   PMID 26071769
- Q_simple_molecule: level 1 if sa24 = 1 and sa13 = 1 and sa255 = 1 and sa370 = 1 and csa34 = 1; otherwise 0
   inputs: O__2___simple_molecule (activates), Cyt_space_C_mitochondrial_space_matrix (sa13) (activates), QH__2___simple_molecule (activates), H+_ion_mitochondrial_space_matrix (activates), complex_space_3_complex (activates)
   PMID 25991374
- precursor_space_protein_space_N-terminus_space_binding: level 1 if (csa92 = 1 or csa93 = 1 or csa94 = 1 or csa95 = 1) and sa691 = 0; otherwise 0
   inputs: TOM_space_complex_complex (activates), TIM22_space_complex_complex (activates), Orf9b (inhibits), TIM23_space_complex_complex (activates), TIM9-TIM10_space_complex_complex (activates)
- ECSIT: level 1 if sa498 = 0; otherwise 0
   inputs: Orf9c (inhibits)
- HO_simple_molecule: level 1 if sa355 = 1 and sa375 = 1 or sa364 = 1 and sa375 = 1; otherwise 0
   inputs: H__2__O__2___simple_molecule (activates), Fe2+_ion (activates), hydroxide_simple_molecule (activates)
   PMID 26071769, PMID 26071769
- NDUFAF7: level 1 if sa499 = 0; otherwise 0
   inputs: Nsp7 (inhibits)
- glutathione_space_disulfide_simple_molecule: level 1 if (sa379 = 1 or sa378 = 1) and sa355 = 1 and sa381 = 1; otherwise 0
   inputs: H__2__O__2___simple_molecule (activates), glutathione_simple_molecule (activates), GPX4 (activates), GPX1 (activates)
   PMID 26071769
- NADP(+)_simple_molecule: level 1 if sa380 = 1 and sa382 = 1 and sa384 = 1 or sa391 = 1 and sa382 = 1 and sa393 = 1; otherwise 0
   inputs: glutathione_space_disulfide_simple_molecule (activates), NADPH_simple_molecule (activates), GSR (activates), TXN2 (activates), TXNRD2 (activates)
   PMID 26071769, PMID 12032145
- mt_space_DNA_space_replication_phenotype: level 1 if csa57 = 1 or csa52 = 1 or sa460 = 1; otherwise 0
   inputs: Mt_space_replication_complex (activates), Mt-dNTP_space_pool_complex (activates), TFAM (activates)
   PMID 23149385, PMID 23149385, PMID 23149385
- H__2__O__2___simple_molecule: level 1 if sa360 = 1 and sa370 = 1 and sa372 = 1 or sa360 = 1 and sa370 = 1 and sa358 = 1; otherwise 0
   inputs: superoxide_simple_molecule (activates), H+_ion_mitochondrial_space_matrix (activates), SOD1 (activates), SOD2 (activates)
   PMID 26071769, PMID 26071769
- damaged_space_mt_space_DNA_gene: level 1 if sa652 = 1 and sa461 = 1; otherwise 0
   inputs: mt_space_DNA_gene (activates), mt_space_DNA_space_damage_phenotype (activates)
   PMID 23149385
- ACAD9: level 1 if sa498 = 0; otherwise 0
   inputs: Orf9c (inhibits)
- mt_space_mRNA_rna: level 1 if (sa460 = 1 or csa56 = 1) and sa652 = 1 and sa653 = 0; otherwise 0
   inputs: mt_space_DNA_gene (activates), TFAM (activates), MT_space_transcription_complex (activates), damaged_space_mt_space_DNA_gene (inhibits)
   PMID 23149385
- NDUFB9: level 1 if sa498 = 0; otherwise 0
   inputs: Orf9c (inhibits)
- glutathione_simple_molecule: level 1 if sa380 = 1 and sa382 = 1 and sa384 = 1; otherwise 0
   inputs: glutathione_space_disulfide_simple_molecule (activates), NADPH_simple_molecule (activates), GSR (activates)
   PMID 26071769
- NDUFA1: level 1 if sa498 = 0; otherwise 0
   inputs: Orf9c (inhibits)
- TXN2: level 1 if sa355 = 1 and sa391 = 1 and csa97 = 1 or sa391 = 1 and sa382 = 1 and sa393 = 1; otherwise 0
   inputs: H__2__O__2___simple_molecule (activates), TXN2 (activates), PRDX_complex (activates), NADPH_simple_molecule (activates), TXNRD2 (activates)
   PMID 26071769, PMID 12032145
- ATP_simple_molecule: level 1 if (csa47 = 1 or sa370 = 1) and sa30 = 1 and sa32 = 1; otherwise 0
   inputs: ADP_simple_molecule (activates), Pi_simple_molecule (activates), ATP_space_Synthase_complex (activates), H+_ion_mitochondrial_space_matrix (activates)
   PMID 25991374